Reaction: NAD+ + H2O + trans-Cinnamaldehyde <-> NADH + H+ + trans-Cinnamate (SABIO-RK)

Homo sapiens: aldehyde dehydrogenase (NAD+) (EC 1.2.1.3). Source: Kinetics and Specificity of Human Liver Aldehyde Dehydrogenases toward Aliphatic, Aromatic, and Fused Polycyclic Aldehydes (PMID 8605195).
  NAD+ + H2O + trans-Cinnamaldehyde => H+ + trans-Cinnamate + NADH; tissue liver; pH 9.5, 25 °C; kcat 7.833 ± 0.6667 s^-1, Km(trans-Cinnamaldehyde) 4e-07 ± 4e-08 M
Homo sapiens: aldehyde dehydrogenase (NAD+) (EC 1.2.1.3), ALDH2 (P05091). Source: Kinetics and Specificity of Human Liver Aldehyde Dehydrogenases toward Aliphatic, Aromatic, and Fused Polycyclic Aldehydes (PMID 8605195).
  H2O + trans-Cinnamaldehyde + NAD+ => trans-Cinnamate + NADH + H+; tissue liver; pH 9.5, 25 °C; kcat 2.5 ± 0.6667 s^-1, Km(trans-Cinnamaldehyde) 3.5e-08 ± 8e-09 M